# ecnAB

Organism: Escherichia coli K-12 MG1655
Source: RegulonDB 14.5
Location: 4376317-4376699, forward strand
Promoter sequences: the transcription start is the capital letter

Genes in order:
1. ecnA (b4410): entericidin A lipoprotein, antidote to entericidin B
2. ecnB (b4411): bacteriolytic entericidin B lipoprotein

Transcription units:
- ecnA, ecnB. Weak evidence.
- ecnB, from promoter ecnBp (sigma38), start -44 from ecnB, sequence ttctcttccgaaaaatcatcagattcccatcatttttggcgatgttgtctattattaattTgctataggcaaacataaata; activated by ppGpp; repressed by OmpR-P, MicA; ends at a mapped terminator. Strong evidence, PMID 9677290.
